Candidate Homo sapiens genes, from OCR of the figure and alias matching: WNT3, WNT5A, WNT7A, STAT6, WNT7B, WNT8A, WNT1, WNT2B, WNT10B, WNT4, WNT3A, WNT2, WNT10A, WNT6, WNT16, WNT8B, WNT9B, WNT5B, WNT9A, WNT11

Caption: N- and C-terminal cleavage of the PC1 protein. The N terminus of PC1 is cleaved at the G protein–coupled receptor proteolytic site (GPS), but the extracellular domain remains noncovalently attached to the membrane-bound portion of the protein. Either of two different cleavages can release C-terminal tail fragments that translocate to the nucleus with components of the Wnt pathway, STAT6/p100, and perhaps with other regulators of transcription. At least one of the C-terminal tail cleavages is stimulated by the presence of PC2, and this stimulation requires that PC2 be capable of functioning as an ion channel.
Paper: The cell biology of polycystic kidney disease. Hannah C. Chapin, et al. J Cell Biol. 2010 Nov 15;191(4):701-710. PMC2983067, F1
Pathway figure: N- and C-terminal cleavage of the PC1 protein
